# OSBPL7, oxysterol-binding protein-related protein 7-like (Macaca mulatta)

Lipid-related gene in the LIPID MAPS Proteome Database (LMP014466). Gene ID 694186.

Alternate names: oxysterol-binding protein-related protein 7-like; oxysterol-binding protein-like protein 7;
Map Location: chromosome:16